MNXR155427: Metabolism (Formation/Degradation) of CysAspPhe

Reaction: L-aspartate + L-cysteine + L-phenylalanine = Cystyl-Aspartyl-Phenylalanine + 2 H2O
Mass and charge balanced.
Compounds:
- L-aspartate (MNXM1364497; chebi:29991), C4H6NO4, charge -1, SMILES [NH3+][C@@H](CC(=O)[O-])C(=O)[O-]
- L-cysteine (MNXM738068; chebi:35235), C3H7NO2S, charge 0, SMILES [NH3+][C@@H](CS)C(=O)[O-]
- L-phenylalanine (MNXM741664; chebi:58095), C9H11NO2, charge 0, SMILES [NH3+][C@@H](CC1=CC=CC=C1)C(=O)[O-]
- Cystyl-Aspartyl-Phenylalanine (MNXM744676; biggM:cysaspphe), C16H20N3O6S, charge -1, SMILES N[C@H](CS)C(=O)N[C@@H](CC(=O)[O-])C(=O)N[C@H](CC1=CC=CC=C1)C(=O)O
- H2O (WATER; mnx:WATER), H2O, charge 0, SMILES [H]O[H]

The same reaction in each source database:
- BiGG CYSASPPHEr (Metabolism (Formation/Degradation) of CysAspPhe): L-Aspartate + L-Cysteine + L-Phenylalanine = 2 H2O H2O + Cystyl-Aspartyl-Phenylalanine
- VMH CYSASPPHEr: 2 Water + Cystyl-Aspartyl-Phenylalanine => L-aspartate + L-cysteine + L-phenylalanine
